Text mining of the figure suggests these Homo sapiens genes: RB1, S100A6, PGRMC1, PRKAR1A, PRKAR1B, PRKAR2A, PRKAR2B, PRKACA, PRKACB, PRKACG, PRRT2, PRKCA, PRKCB, PRKCD, PRKCE, PRKCG, PRKCH, PRKCI, PRKCQ, PRKCZ, PRKD3, SRC, MAPK1, MAPK3, MAPK11, MAPK12, MAPK13, MAPK14, MAPK8, MAPK9, MAPK10, PIK3CA, PIK3CB, PIK3CD, PIK3CG, PIK3R3, PIK3R4, PIK3R5, PIK3R6, PIK3R1, PIK3R2, AKT1, AKT2, AKT3

Caption: Mechanism of progesterone action. Progesterone effects are primarily mediated by the classical signaling pathway that progesterone receptors bind the ligand and then translocate to the nucleus, where they function as ligand-activated transcription factors and initiate transcription of progesterone-responsive genes. Progesterone also has rapid, non-genomic effects mediated by cell membrane receptors, cytoplasmic PGR, or receptor-independent intracellular signaling cascades. PR-A and PR-B share common structural and functional elements, but PR-A can repress the transcriptional activity of PR-B. DBD: DNA-binding domain; LBD: ligand-binding domain.
Paper: Progesterone Resistance in Endometriosis: Current Evidence and Putative Mechanisms. Ping Zhang, et al. Int J Mol Sci. 2023 Apr;24(8). PMC10138736, F1
Pathway figure: Progesterone action
